# Colon cancer cell lines
Organism: Homo sapiens
Source: UniProt tissue, tissue

Members (4):
1. LEF1, METAP1D, TFDP3, VWA2